D-threo-aldose 1-dehydrogenase
EC 1.1.1.122
Class: Oxidoreductases > Acting on the CH-OH group of donors > With NAD+ or NADP+ as acceptor
Systematic name: D-threo-aldose:NAD+ 1-oxidoreductase
Also called: L-fucose dehydrogenase; (2S,3R)-aldose dehydrogenase; dehydrogenase, L-fucose; L-fucose (D-arabinose) dehydrogenase

[Reaction]
* a D-threo-aldose + NAD+ = a D-threo-aldono-1,5-lactone + NADH + H+

[Reactions in KEGG]
* L-Galactose + NAD+ <=> L-Galactono-1,4-lactone + NADH + H+ (R07675)
* D-threo-Aldose + NAD+ <=> D-threo-Aldono-1,5-lactone + NADH + H+ (R07148)
* L-Fucose + NAD+ <=> L-Fucono-1,5-lactone + NADH + H+ (R08926)

[Substrates]
* D-threo-aldose; NAD+

[Products]
* D-threo-aldono-1,5-lactone; NADH; H+

[Pathways]
* Fructose and mannose metabolism (map00051)
* Ascorbate and aldarate metabolism (map00053)
* Metabolic pathways (map01100)
* Biosynthesis of secondary metabolites (map01110)
* Microbial metabolism in diverse environments (map01120)

[Comment]
* Acts on L-fucose, D-arabinose and L-xylose; the animal enzyme was also shown to act on L-arabinose, and the enzyme from Pseudomonas caryophylli on L-glucose.

[Orthologs]
* D-threo-aldose 1-dehydrogenase (K00064)
* D-threo-aldose 1-dehydrogenase (HSD17B14, K28472): human HSD17B14

[History]
* EC 1.1.1.122 created 1972

[References]
* Sasajima KI and Sinskey AJ. Oxidation of L-glucose by a Pseudomonad. Biochim Biophys Acta 571:120-6 (1979) PMID:40609
* Schachter H et al. Isolation of diphosphopyridine nucleotide-dependent L-fucose dehydrogenase from pork liver. J Biol Chem 244:4785-92 (1969) PMID:4309152
